RHEA:28851: melibiose(in) + Na(+)(in) = melibiose(out) + Na(+)(out)

Left side:
- melibiose (inside): CHEBI:28053; formula C12H22O11, charge 0; SMILES OC[C@H]1O[C@H](OC[C@H]2OC(O)[C@H](O)[C@@H](O)[C@@H]2O)[C@H](O)[C@@H](O)[C@H]1O
- Na(+) [sodium(1+)] (inside): CHEBI:29101; formula Na, charge 1; SMILES [Na+]
Right side:
- melibiose (outside): CHEBI:28053; formula C12H22O11, charge 0; SMILES OC[C@H]1O[C@H](OC[C@H]2OC(O)[C@H](O)[C@@H](O)[C@@H]2O)[C@H](O)[C@@H](O)[C@H]1O
- Na(+) [sodium(1+)] (outside): CHEBI:29101; formula Na, charge 1; SMILES [Na+]
Reaction SMILES (left to right): OC[C@H]1O[C@H](OC[C@H]2OC(O)[C@H](O)[C@@H](O)[C@@H]2O)[C@H](O)[C@@H](O)[C@H]1O.[Na+]>>OC[C@H]1O[C@H](OC[C@H]2OC(O)[C@H](O)[C@@H](O)[C@@H]2O)[C@H](O)[C@@H](O)[C@H]1O.[Na+]
Status: approved, transport across a membrane, chemically balanced.
Cross-references: EcoCyc TRANS-RXN-94A; MetaCyc TRANS-RXN-94A

Enzymes curated in Swiss-Prot (2 proteins, 2 organisms):
- Escherichia coli (strain K12): melB, Melibiose permease (P02921; experimental; PMID:3311166, PMID:3316227, PMID:45782, PMID:7703254)
- Salmonella typhimurium (strain LT2 / SGSC1412 / ATCC 700720): melB, Melibiose permease (P30878; experimental; PMID:21148559, PMID:24389923, PMID:29054867, PMID:34110360)

Literature: PMID:21148559, PMID:7703254
